# Pre-early 3 receptor internalization and degradation alpha protein (UniProt P15133, HMDBP13427); also called Pre-E3-RID-alpha protein

Organism: Human adenovirus 2
Specific function: Prevents infected cell apoptosis induced by the host immune system. Acts by down-regulating a number of cell surface receptors in the tumor necrosis factor (TNF) receptor superfamily, namely FAS, TNFRSF10A/TRAIL receptor 1, and TNFRSF10B/TRAIL receptor 2. Down-regulation of these death receptors protects adenovirus-infected cells from apoptosis induced by the death receptor ligands Fas ligand and TRAIL. RID complex also down-regulates certain tyrosine kinase cell surface receptors, especially the epidermal growth factor receptor (EGFR). RID-mediated Fas and EGFR down-regulation occurs via endocytosis of the receptors into endosomes followed by transport to and degradation within lysosomes.
Domains: Adeno_E3B (PF03376)

## Associated metabolites
Epidermal growth factor

## Gene Ontology
Cellular component: host cell endoplasmic reticulum; host cell membrane; integral to membrane

## References
PMID 14690856, PMID 6253880, PMID 1377684, PMID 1531278, PMID 18039930, PMID 19948501, PMID 14674598